Organism: Escherichia coli K-12 MG1655
Location: Cell inner membrane; Multi-pass membrane protein
General function: Involved in arsenite transmembrane transporter activity
Specific function: Involved in arsenical resistance. Thought to form the channel of an arsenite pump

Metabolites:
Adenosine triphosphate; ADP; Arsenite; Hydrogen ion; Phosphate; Water

Gene Ontology:
Component: cell part; integral to membrane; intrinsic to membrane; membrane part
Function: anion transmembrane transporter activity; arsenite transmembrane transporter activity; inorganic anion transmembrane transporter activity; ion transmembrane transporter activity; substrate-specific transmembrane transporter activity; transmembrane transporter activity; transporter activity

References:
PMID 9278503, PMID 15919996, PMID 7721697, PMID 16738553, PMID 8041620, PMID 1535622

Protein: Arsenical pump membrane protein (arsB, b3502, UniProt P0AB93); also called Arsenic efflux pump protein